A KEGG ortholog group

[Functional classification]
* KEGG Orthology (KO) > Not Included in Pathway or Brite > Poorly characterized > Function unknown

This ortholog is uncharacterized protein.
KEGG ortholog K09898

[Genes in model organisms]
* Escherichia coli K-12 MG1655: yheU
* Pseudomonas aeruginosa PAO1: PA3463

[Cross-references]
* COG: COG3089
